Source: MetaCyc pathway diagram

Processes:
1. NAD(P)H + 3 H+ + anthranilate + O2 => catechol + CO2 + ammonium + NAD(P)+
   catalysed by: anthranilate dioxygenase; anthranilate dioxygenase (anthranilate dioxygenase oxygenase component large subunit, anthranilate dioxygenase ferredoxin component, anthranilate dioxygenase reductase component, anthranilate dioxygenase oxygenase componentsmall subunit); anthranilate dioxygenase (AntB, AntA, AntC)

Pathway name: anthranilate degradation I (aerobic)

Identifier: PWY-6079
